Curated chemical-gene interactions, Comparative Toxicogenomics Database
Organism: Mus musculus

Interactions in context:
- [the compound co-treated with Chlorpyrifos] affects the expression of TRPC1 mRNA (PMID 35114315)
- [the compound co-treated with Chlorpyrifos] results in decreased expression of TRPC4 mRNA (PMID 35114315)
- [the compound co-treated with Chlorpyrifos] affects the expression of TRPC5 mRNA (PMID 35114315)

Effects on cell and tissue processes:
- the compound inhibits the reaction [di-n-octyl phthalate results in increased cell population proliferation], in Hepatocytes, Cell Line (PMID 29128616)

Compound: LY2109761 (MeSH C530108)
